Pathway figure: Thiopurine pharmacogenomics: association of SNPs with clinical response and functional validation of candidate genes
Paper: Thiopurine pharmacogenomics: association of SNPs with clinical response and functional validation of candidate genes. Alice Matimba, et al. Pharmacogenomics. ;15(4):433-447. PMC4027966, F3
Possible Homo sapiens genes, matched automatically to the figure's text: ATP6AP2, FRMD4B, GNG2, KCNMA1, UTP18, NME1, TPMT, ITPA

Caption: (A) ‘Nonthiopurine pathway’ genes. (B) Thiopurine pathway genes. Cytotoxicity curves after gene knockdown followed by drug treatment are shown for top candidate genes that showed consistent ‘shifts’ in at least two cell lines. In this screening test best fit parameters of a four parameter nonlinear regression model were calculated and statistical significance was calculated. p-values are indicated if they were <0.05. In cases where the curves did not fit the model (GNG2 and KCNMA1 in U87M cells and NME1 in U251 cells, all for 6-TG cytotoxicity) the curves could not be compared therefore p-values could not be calculated although a clear curve shift can be observed.6-MP: 6-mercaptopurine; 6-TG: 6-thioguanine.
